Pathway figure: Comparative Upper Respiratory Tract Transcriptomic Profiling Reveals a Potential Role of Early Activation of Interferon Pathway in Severe COVID-19
Paper: Comparative Upper Respiratory Tract Transcriptomic Profiling Reveals a Potential Role of Early Activation of Interferon Pathway in Severe COVID-19. Shabir A. Bhat, et al. Viruses. 2022 Oct;14(10):2182. PMC9608318, F2
Text mining of the figure suggests these Homo sapiens genes: IFNAR1, IFNAR2, RSAD2, IFIT1, ISG15

Caption: Schematic illustrating the effects of upregulated IFN-I response in hyperinflammation and severe COVID-19 patients supported by transcriptomic analysis.
